Pathway figure: Entosis in neoplastic hepatocytes
Paper: Cell-in-Cell Structures in the Liver: A Tale of Four E’s. Scott P. Davies, et al. Front Immunol. 2020;11:650. PMC7247839, FIGURE 2
Candidate Homo sapiens genes, from OCR of the figure and alias matching: CTNNB1, CDH1

Caption: Entosis in neoplastic hepatocytes. We recently showed that hepatocellular carcinoma cells were able to engulf their live neighbors by entosis (). Entosis is an important disease pathway in cancer epithelia involving E-cadherin and β-catenin (). Tumor cells that detach from matrix are prone to entosis, and further research is necessary to measure its implications in patients with hepatocellular carcinoma.
